Biomass and maintenance functions in Escherichia coli C
Subsystem of iEC1344_C, a genome-scale metabolic model of Escherichia coli C. It holds 4 reactions and 2 genes.
The model file names no subsystems; reactions are grouped by the subsystem or pathway that their identifiers have in BiGG, VMH, KEGG or MetaCyc, so a group may be only a fragment of its pathway.

reaction | equation | compartment | EC | gene rule | PMID
BIOMASS_Ec_iJO1366_WT_53p95M: E. coli biomass objective function (iJO1366) - WT - with 53.95 GAM estimate | 0.000223 10-Formyltetrahydrofolate [cytosol] + 0.000223 2-Demethylmenaquinol 8 [cytosol] + 2.5e-05 [2Fe-2S] iron-sulfur cluster [cytosol] + 0.000248 [4Fe-4S] iron-sulfur cluster [cytosol] + 0.000223 5-Methyltetrahydrofolate [cytosol] + 0.000279 Acetyl-CoA [cytosol] + 0.000223 Adenosylcobalamin [cytosol] + 0.499149 L-Alanine [cytosol] + 0.000223 S-Adenosyl-L-methionine [cytosol] + 0.28742 L-Arginine [cytosol] + 0.234232 L-Asparagine [cytosol] + 0.234232 L-Aspartate [cytosol] + 54.12 ATP [cytosol] + 0.000116 Bis-molybdopterin guanine dinucleotide [cytosol] + 2e-06 Biotin [cytosol] + 0.004952 Calcium [cytosol] + 0.000223 Chorismate [cytosol] + 0.004952 Chloride [cytosol] + 0.002944 Cardiolipin (tetrahexadecanoyl, n-C16:0) [periplasm] + 0.00229 Cardiolipin (tetrahexadec-9-enoyl, n-C16:1) [periplasm] + 0.00118 Cardiolipin (tetraoctadec-11-enoyl, n-C18:1) [periplasm] + 0.000168 CoA [cytosol] + 2.4e-05 Co2+ [cytosol] + 0.008151 Core oligosaccharide lipid A [extracellular space] + 0.129799 CTP [cytosol] + 0.000674 Copper [cytosol] + 0.088988 L-Cysteine [cytosol] + 0.024805 DATP [cytosol] + 0.025612 DCTP [cytosol] + 0.025612 DGTP [cytosol] + 0.024805 DTTP [cytosol] + 0.000223 Enterochelin [cytosol] + 0.000223 FAD [cytosol] + 0.006388 Fe2+ [cytosol] + 0.007428 Iron (Fe3+) [cytosol] + 0.255712 L-Glutamine [cytosol] + 0.255712 L-Glutamate [cytosol] + 0.595297 Glycine [cytosol] + 0.154187 Glycogen [cytosol] + 0.000223 Reduced glutathione [cytosol] + 0.209121 GTP [cytosol] + 48.7529 H2O [cytosol] + 0.000223 Heme O [cytosol] + 0.092056 L-Histidine [cytosol] + 0.282306 L-Isoleucine [cytosol] + 0.18569 Potassium [cytosol] + 0.437778 L-Leucine [cytosol] + 3e-06 Lipoate (protein bound) [cytosol] + 0.333448 L-Lysine [cytosol] + 3.1e-05 Malonyl CoA [cytosol] + 0.149336 L-Methionine [cytosol] + 0.008253 Magnesium [cytosol] + 0.000223 5,10-Methylenetetrahydrofolate [cytosol] + 0.000658 Manganese [cytosol] + 7e-06 Molybdate [cytosol] + 7e-06 Molybdopterin cytosine dinucleotide [cytosol] + 7e-06 Molybdopterin guanine dinucleotide [cytosol] + 0.000223 Menaquinol 8 [cytosol] + 0.001345 Two linked disacharide tripeptide murein units (uncrosslinked, middle of chain) [periplasm] + 0.000605 Two disacharide linked murein units, tripeptide crosslinked tetrapeptide (A2pm->D-ala) (middle of chain) [periplasm] + 0.005381 Two linked disacharide tetrapeptide murein units (uncrosslinked, middle of chain) [periplasm] + 0.005448 Two disacharide linked murein units, tetrapeptide corsslinked tetrapeptide (A2pm->D-ala) (middle of chain) [periplasm] + 0.000673 Three disacharide linked murein units (tetrapeptide crosslinked tetrapeptide (A2pm->D-ala) & tetrapeptide corsslinked tetrapeptide (A2pm->D-ala)) (middle of chain) [periplasm] + 0.001787 NAD+ [cytosol] + 4.5e-05 NADH [cytosol] + 0.000112 NADP+ [cytosol] + 0.000335 NADPH [cytosol] + 0.012379 Ammonium [cytosol] + 0.000307 Nickel [cytosol] + 0.012366 Phosphatidylethanolamine (dihexadecanoyl, n-C16:0) [cytosol] + 0.031798 Phosphatidylethanolamine (dihexadecanoyl, n-C16:0) [periplasm] + 0.009618 Phosphatidylethanolamine (dihexadec-9enoyl, n-C16:1) [cytosol] + 0.024732 Phosphatidylethanolamine (dihexadec-9enoyl, n-C16:1) [periplasm] + 0.004957 Phosphatidylethanolamine (dioctadec-11-enoyl, n-C18:1) [cytosol] + 0.012747 Phosphatidylethanolamine (dioctadec-11-enoyl, n-C18:1) [periplasm] + 0.005707 Phosphatidylglycerol (dihexadecanoyl, n-C16:0) [cytosol] + 0.004892 Phosphatidylglycerol (dihexadecanoyl, n-C16:0) [periplasm] + 0.004439 Phosphatidylglycerol (dihexadec-9-enoyl, n-C16:1) [cytosol] + 0.003805 Phosphatidylglycerol (dihexadec-9-enoyl, n-C16:1) [periplasm] + 0.002288 Phosphatidylglycerol (dioctadec-11-enoyl, n-C18:1) [cytosol] + 0.001961 Phosphatidylglycerol (dioctadec-11-enoyl, n-C18:1) [periplasm] + 0.180021 L-Phenylalanine [cytosol] + 0.000223 Protoheme [cytosol] + 0.214798 L-Proline [cytosol] + 0.03327 Putrescine [cytosol] + 0.000223 Pyridoxal 5'-phosphate [cytosol] + 0.000223 Ubiquinol-8 [cytosol] + 0.000223 Riboflavin [cytosol] + 0.209684 L-Serine [cytosol] + 0.000223 Siroheme [cytosol] + 0.004126 Sulfate [cytosol] + 0.006744 Spermidine [cytosol] + 9.8e-05 Succinyl-CoA [cytosol] + 0.000223 5,6,7,8-Tetrahydrofolate [cytosol] + 0.000223 Thiamine diphosphate [cytosol] + 0.246506 L-Threonine [cytosol] + 0.055234 L-Tryptophan [cytosol] + 0.133993 L-Tyrosine [cytosol] + 5.5e-05 Undecaprenyl diphosphate [cytosol] + 0.140101 UTP [cytosol] + 0.411184 L-Valine [cytosol] + 0.000324 Zinc [cytosol] → 53.95 ADP [cytosol] + 53.95 H+ [cytosol] + 53.9459 Phosphate [cytosol] + 0.749831 Diphosphate [cytosol] | several | - | - | -
BIOMASS_Ec_iJO1366_core_53p95M: E. coli biomass objective function (iJO1366) - core - with 53.95 GAM estimate | 0.000223 10-Formyltetrahydrofolate [cytosol] + 2.6e-05 [2Fe-2S] iron-sulfur cluster [cytosol] + 0.000223 2-Octaprenyl-6-hydroxyphenol [cytosol] + 0.00026 [4Fe-4S] iron-sulfur cluster [cytosol] + 0.513689 L-Alanine [cytosol] + 0.000223 S-Adenosyl-L-methionine [cytosol] + 0.295792 L-Arginine [cytosol] + 0.241055 L-Asparagine [cytosol] + 0.241055 L-Aspartate [cytosol] + 54.1248 ATP [cytosol] + 0.000122 Bis-molybdopterin guanine dinucleotide [cytosol] + 2e-06 Biotin [cytosol] + 0.005205 Calcium [cytosol] + 0.005205 Chloride [cytosol] + 0.000576 CoA [cytosol] + 2.5e-05 Co2+ [cytosol] + 0.133508 CTP [cytosol] + 0.000709 Copper [cytosol] + 0.09158 L-Cysteine [cytosol] + 0.026166 DATP [cytosol] + 0.027017 DCTP [cytosol] + 0.027017 DGTP [cytosol] + 0.026166 DTTP [cytosol] + 0.000223 FAD [cytosol] + 0.006715 Fe2+ [cytosol] + 0.007808 Iron (Fe3+) [cytosol] + 0.26316 L-Glutamine [cytosol] + 0.26316 L-Glutamate [cytosol] + 0.612638 Glycine [cytosol] + 0.215096 GTP [cytosol] + 48.6015 H2O [cytosol] + 0.094738 L-Histidine [cytosol] + 0.290529 L-Isoleucine [cytosol] + 0.195193 Potassium [cytosol] + 0.019456 KDO(2)-lipid IV(A) [extracellular space] + 0.450531 L-Leucine [cytosol] + 0.343161 L-Lysine [cytosol] + 0.153686 L-Methionine [cytosol] + 0.008675 Magnesium [cytosol] + 0.000223 5,10-Methylenetetrahydrofolate [cytosol] + 0.000691 Manganese [cytosol] + 7e-06 Molybdate [cytosol] + 0.013894 Two disacharide linked murein units, pentapeptide crosslinked tetrapeptide (A2pm->D-ala) (middle of chain) [periplasm] + 0.001831 NAD+ [cytosol] + 0.000447 NADP+ [cytosol] + 0.013013 Ammonium [cytosol] + 0.000323 Nickel [cytosol] + 0.017868 Phosphatidylethanolamine (dihexadecanoyl, n-C16:0) [cytosol] + 0.045946 Phosphatidylethanolamine (dihexadecanoyl, n-C16:0) [periplasm] + 0.054154 Phosphatidylethanolamine (dihexadec-9enoyl, n-C16:1) [cytosol] + 0.02106 Phosphatidylethanolamine (dihexadec-9enoyl, n-C16:1) [periplasm] + 0.185265 L-Phenylalanine [cytosol] + 0.000223 Protoheme [cytosol] + 0.221055 L-Proline [cytosol] + 0.000223 Pyridoxal 5'-phosphate [cytosol] + 0.000223 Riboflavin [cytosol] + 0.215792 L-Serine [cytosol] + 0.000223 Siroheme [cytosol] + 0.004338 Sulfate [cytosol] + 0.000223 5,6,7,8-Tetrahydrofolate [cytosol] + 0.000223 Thiamine diphosphate [cytosol] + 0.253687 L-Threonine [cytosol] + 0.056843 L-Tryptophan [cytosol] + 0.137896 L-Tyrosine [cytosol] + 5.5e-05 Undecaprenyl diphosphate [cytosol] + 0.144104 UTP [cytosol] + 0.423162 L-Valine [cytosol] + 0.000341 Zinc [cytosol] → 53.95 ADP [cytosol] + 53.95 H+ [cytosol] + 53.9457 Phosphate [cytosol] + 0.773903 Diphosphate [cytosol] | several | - | - | -
ATPM: ATP maintenance requirement | ATP + H2O → ADP + H+ + Phosphate | cytosol | 3.6.1.5, 3.6.3.34, 3.6.3.20, 3.6.3.53, 3.6.3.8, 3.6.3.32, 3.6.4.12, 3.6.3.48, 3.6.3.40, 3.6.3.9, 3.6.3.23, 3.6.3.22, 3.6.3.54, 3.6.3.1, 3.6.1.8, 3.6.3.29, 3.6.3.17, 3.6.3.50, 3.6.3.39, 3.6.3.19, 3.6.3.4, 3.6.3.35, 3.6.3.16, 3.6.4.4, 3.6.3.37, 3.6.4.8, 3.6.3.31, 3.6.3.6, 3.6.4.5, 3.6.3.52, 3.6.3.2, 3.6.3.14, 3.6.3.51, 3.6.3.25, 3.6.3.38, 3.6.3.33, 3.6.3.43, 3.6.4.10, 3.6.4.13, 3.6.3.3, 3.6.3.10, 3.6.3.24, 3.6.3.44, 3.6.3.15, 3.6.3.5, 3.6.1.3, 3.6.1.15, 3.6.4.2, 3.6.4.3, 3.6.3.42, 3.6.3.11, 3.6.3.28, 3.6.3.30, 3.6.4.1, 3.6.4.11, 3.6.3.47, 3.6.4.6, 3.6.3.36, 3.6.3.21, 3.6.3.12, 3.6.3.18, 3.6.3.26, 3.6.3.27, 3.6.3.7, 3.6.4.9, 3.6.4.7, 3.6.3.46, 3.6.3.41, 3.6.3.49 | - | -
NTP1: Nucleoside-triphosphatase (ATP) | ATP + H2O → ADP + H+ + Phosphate | cytosol | 3.6.1.5, 3.6.3.34, 3.6.3.20, 3.6.3.53, 3.6.3.8, 3.6.3.32, 3.6.4.12, 3.6.3.48, 3.6.3.40, 3.6.3.9, 3.6.3.23, 3.6.3.22, 3.6.3.54, 3.6.3.1, 3.6.1.8, 3.6.3.29, 3.6.3.17, 3.6.3.50, 3.6.3.39, 3.6.3.19, 3.6.3.4, 3.6.3.35, 3.6.3.16, 3.6.4.4, 3.6.3.37, 3.6.4.8, 3.6.3.31, 3.6.3.6, 3.6.4.5, 3.6.3.52, 3.6.3.2, 3.6.3.14, 3.6.3.51, 3.6.3.25, 3.6.3.38, 3.6.3.33, 3.6.3.43, 3.6.4.10, 3.6.4.13, 3.6.3.3, 3.6.3.10, 3.6.3.24, 3.6.3.44, 3.6.3.15, 3.6.3.5, 3.6.1.3, 3.6.1.15, 3.6.4.2, 3.6.4.3, 3.6.3.42, 3.6.3.11, 3.6.3.28, 3.6.3.30, 3.6.4.1, 3.6.4.11, 3.6.3.47, 3.6.4.6, 3.6.3.36, 3.6.3.21, 3.6.3.12, 3.6.3.18, 3.6.3.26, 3.6.3.27, 3.6.3.7, 3.6.4.9, 3.6.4.7, 3.6.3.46, 3.6.3.41, 3.6.3.49 | HscC [locus_3887] or RsgA [locus_458] | -

Genes: HscC, RsgA